Reaction: H2O + Pectate <-> Pectate + 4-(4-Deoxy-alpha-D-gluc-4-enuronosyl)-D-galacturonate (SABIO-RK)